Data on one enzyme class from the literature (BRENDA) (part 1 of 2)
Reaction: UDP-D-xylose + N4-{N-acetyl-beta-D-glucosaminyl-(1,2)-alpha-D-mannosyl-(1,3)-[N-acetyl-beta-D-glucosaminyl-(1,2)-alpha-D-mannosyl-(1,6)]-beta-D-mannosyl-(1,4)-N-acetyl-beta-D-glucosaminyl-(1,4)-N-acetyl-beta-D-glucosaminyl}asparagine = UDP + N4-{N-acetyl-beta-D-glucosaminyl-(1,2)-alpha-D-mannosyl-(1,3)-[N-acetyl-beta-D-glucosaminyl-(1,2)-alpha-D-mannosyl-(1,6)]-[beta-D-xylosyl-(1,2)]-beta-D-mannosyl-(1,4)-N-acetyl-beta-D-glucosaminyl-(1,4)-N-acetyl-beta-D-glucosaminyl}asparagine

Reaction and mechanism:
- UDP-alpha-D-xylose + N4-[beta-D-GlcNAc-(1->2)-alpha-D-Man-(1->3)-[beta-D-GlcNAc-(1->2)-alpha-D-Man-(1->6)]-beta-D-Man-(1->4)-beta-D-GlcNAc-(1->4)-beta-D-GlcNAc]-L-asparaginyl-[protein] = UDP + N4-[beta-D-GlcNAc-(1->2)-alpha-D-Man-(1->3)-[beta-D-GlcNAc-(1->2)-alpha-D-Man-(1->6)]-[beta-D-Xyl-(1->2)]-beta-D-Man-(1->4)-beta-D-GlcNAc-(1->4)-beta-D-GlcNAc]-L-asparaginyl-[protein] (the catalytic domain of XylT encompasses residues Lys57-Cys534); Arabidopsis thaliana [Bencur 2005]

Natural substrates and products:
- enzyme is involved in N-glycan biosynthesis, quantification and structure analysis of N-glycans in rice leaves; Oryza sativa [Leonard 2004]
- preferred substrate depends on wild-type strain, strain JEC21: both products detectable (mannosyl-alpha-(1,6)-mannosyl-alpha-(1,3)-[xylosyl-beta-(1,2)]-mannosyl-alpha-(1,4)-galactosyl-beta-(1,6)-mannosyl-alpha-(1,2)-inositol phosphorylceramide and mannosyl-alpha-(1,3)-[xylosyl-beta-(1,2)]-mannosyl-alpha-(1,4)-galactosyl-beta-(1,6)-mannosyl-alpha-(1,2)-inositol phosphorylceramide) at a ratio of approximately 1:1; Cryptococcus neoformans [Castle 2008]
- probably involved in the biosynthesis of the inner part of hemocyanin glycans; Lymnaea stagnalis [Mulder 1995]
- product: strongly reduced biosynthesis of beta 1,2-xylose-containing glycoepitopes upon knock-down of endogenous beta 1,2-xylosyltransferase using RNA interference approaches; Nicotiana benthamiana [Strasser 2008]
- product: strongly reduced biosynthesis of beta 1,2-xylose-containing glycoepitopes upon knock-down of endogenous beta 1,2-xylosyltransferase using sense, antisense and RNA interference approaches; Medicago sativa [Sourrouille 2008]
- the enzyme is involved in the biosynthesis of glycoprotein-bound N-glycans in plants and acts at multiple stages of the plant N-glycosylation pathway, overview; Arabidopsis thaliana [Bencur 2005]
- the enzyme is involved in the modification of asparagine-linked oligosaccharides of maize glycoproteins with beta1,2-xylose sugar residues; Zea mays [Bondili 2006]
- the enzyme is unable to add xylosyl residues onto the arabinosyl side chains of xylan; Oryza sativa Japonica Group [Zhong 2018]
- transfer of beta (1,2)-xylose, capsule synthesis; Cryptococcus neoformans [Klutts 2007]
- transfer of beta (1,2)-xylose, synthesis of capsule polysaccharides and fungi-specific glycosphingolipids; Cryptococcus neoformans [Castle 2008]
- UDP-alpha-D-xylose + N4-[beta-D-GlcNAc-(1->2)-alpha-D-Man-(1->3)-[beta-D-GlcNAc-(1->2)-alpha-D-Man-(1->6)]-beta-D-Man-(1->4)-beta-D-GlcNAc-(1->4)-beta-D-GlcNAc]-L-asparaginyl-[protein] -> UDP + N4-[beta-D-GlcNAc-(1->2)-alpha-D-Man-(1->3)-[beta-D-GlcNAc-(1->2)-alpha-D-Man-(1->6)]-[beta-D-Xyl-(1->2)]-beta-D-Man-(1->4)-beta-D-GlcNAc-(1->4)-beta-D-GlcNAc]-L-asparaginyl-[protein]; Nicotiana benthamiana [Jansing 2019]
- UDP-alpha-D-xylose + xylan -> ? (the enzyme adds side chain xylosyl residues directly to the xylan backbone at 2-O); Oryza sativa Japonica Group [Zhong 2018]
- UDP-D-xylose + galactoxylomannan -> UDP + [beta-D-xylose-(1,2)]-galactoxylomannan (product: JEC21/cxt1delta and CAP67/cxt1delta lacking CXT1p: almost complete loss of beta-xylose residues (1,2)-linked to mannose, unchanged amounts of beta-xylose (1,3)-linked to galactose); Cryptococcus neoformans [Klutts 2008]
- UDP-D-xylose + galactoxylomannan -> UDP + [beta-D-xylosyl-(1,2)]-galactoxylomannan; Cryptococcus neoformans [Klutts 2007]
- UDP-D-xylose + glucuronoxylomannan -> UDP + [beta-D-xylose-(1,2)]-glucuronoxylomannan (product: JEC21/cxt1delta and CAP67/cxt1delta lacking CXT1p: 30% decrease in amount of xylose, 39% decrease in O-2 xylose-substituted mannose, 31.5% increase in O-2-unsubstituted mannose, loss of 1/3 of beta-(1,2)-linked xylose, revealed by NMR analyses); Cryptococcus neoformans [Klutts 2008]
- UDP-D-xylose + glucuronoxylomannan -> UDP + [beta-D-xylosyl-(1,2)]-glucuronoxylomannan; Cryptococcus neoformans [Klutts 2007]
- UDP-D-xylose + N4-[N-acetyl-beta-D-glucosaminyl-(1,2)-alpha-D-mannosyl-(1,3)-[N-acetyl-beta-D-glucosaminyl-(1,2)-alpha-D-mannosyl-(1,6)]-beta-D-mannosyl-(1,4)-N-acetyl-beta-D-glucosaminyl-(1,4)-N-acetyl-beta-D-glucosaminyl]asparagine -> UDP + N4-[N-acetyl-beta-D-glucosaminyl-(1,2)-alpha-D-mannosyl-(1,3)-[N-acetyl-beta-D-glucosaminyl-(1,2)-alpha-D-mannosyl-(1,6)]-[beta-D-xylosyl-(1,2)]-beta-D-mannosyl-(1,4)-N-acetyl-beta-D-glucosaminyl-(1,4)-N-acetyl-beta-D-glucosaminyl]asparagine; Arabidopsis thaliana [Pagny 2003, Dirnberger 2002]
- UDP-D-xylose + N4-[N-acetyl-beta-D-glucosaminyl-(1->2)-alpha-D-mannosyl-(1->3)-[N-acetyl-beta-D-glucosaminyl-(1->2)-alpha-D-mannosyl-(1->6)]-beta-D-mannosyl-(1->4)-N-acetyl-beta-D-glucosaminyl-(1->4)-N-acetyl-beta-D-glucosaminyl]asparagine -> UDP + N4-[N-acetyl-beta-D-glucosaminyl-(1->2)-alpha-D-mannosyl-(1->3)-[N-acetyl-beta-D-glucosaminyl-(1->2)-alpha-D-mannosyl-(1->6)]-[beta-D-xylosyl-(1->2)]-beta-D-mannosyl-(1->4)-N-acetyl-beta-D-glucosaminyl-(1->4)-N-acetyl-beta-D-glucosaminyl]asparagine; Nicotiana benthamiana, Arabidopsis thaliana, Oryza sativa [Matsuo 2014, Schoberer 2013, Takano 2015]
- UDP-xylose + mannosyl-alpha-(1,3)-mannosyl-alpha-(1,4)-galactosyl-beta-(1,6)-mannosyl-alpha-(1,2)-inositol phosphorylceramide -> UDP + mannosyl-alpha-(1,3)-[xylosyl-beta-(1,2)]-mannosyl-alpha-(1,4)-galactosyl-beta-(1,6)-mannosyl-alpha-(1,2)-inositol phosphorylceramide (no transfer of xylose residues onto substrate in absence of Cxt1p (JEC21/cxt1delta) as revealed by mass spectrometry and HPTLC, mannosyl-alpha-(1,3)-mannose-alpha motif also present in substrates for capsule polysaccharide synthesis; product: core structure of glycosylinositol phosphorylceramides, GIPCs); Cryptococcus neoformans [Castle 2008]
- UDP-xylose + mannosyl-alpha-(1,6)-mannosyl-alpha-(1,3)-mannosyl-alpha-(1,4)-galactosyl-beta-(1,6)-mannosyl-alpha-(1,2)-inositol phosphorylceramide -> UDP + mannosyl-alpha-(1,6)-mannosyl-alpha-(1,3)-[xylosyl-beta-(1,2)]-mannosyl-alpha-(1,4)-galactosyl-beta-(1,6)-mannosyl-alpha-(1,2)-inositol phosphorylceramide (no transfer of xylose residues onto substrate in absence of Cxt1p (JEC21/cxt1delta) as revealed by mass spectrometry and HPTLC); Cryptococcus neoformans [Castle 2008]

Substrates and products:
- lack of CXT1p in membranes from JEC21/cxt1delta and CAP67/cxt1delta leads to dramatic reduction in D-xylose-beta-(1,2)-D-mannose-alpha-(1,3)-D-mannose synthesising activity in presence of exogenously added substrate; Cryptococcus neoformans [Klutts 2008]
- product: human anti HIV monoclonal antibody 2G12 produced in absence of endogenous beta 1,2-xylosyltransferase (knock-down by RNA interference) is functional but contains N-glycan species lacking beta 1,2-xylose residues corresponding to authentic human N-glycosylation; Nicotiana benthamiana [Strasser 2008]
- substrate specificity, substrates need to possess a beta(1,2)-linked GlcNAc residue at the Man-alpha-(1,3) arm, Man-alpha-(1,6)-(Man-alpha(1,3))-Man-beta(1-R) is no acceptor substrate, integrity of a large domain located between amino acid 31 and the C-terminal lumenal region is required for activity, the cytosolic tail and the transmembrane region are not essential for activity, but the stem region and the C-terminal end are; Arabidopsis thaliana [Pagny 2003]
- the enzyme is specific for UDP-xylose, no activity with Man5-GP and MM-octyl, acceptor substrate specificity, overview; Arabidopsis thaliana [Bencur 2005]
- the recombinant enzyme is able to convert a mammalian acceptor glycoprotein into an antigen binding anti-plant N-glycan antibodies, overview; Zea mays [Bondili 2006]
- transfer of D-xylose from UDP-D-xylose to the core beta-linked mannose of N-linked oligosaccharides; Arabidopsis thaliana [Dirnberger 2002]
- (Xylbeta1-2GnGn)-GP + UDP-xylose -> ? (i.e. GnGnX); Arabidopsis thaliana [Bencur 2005]
- [GlcNAcbeta1-2Manalpha1-6(GlcNAcbeta1-2Manalpha1-3)Manbeta1-4GlcNAcbeta1-4(Fucalpha1-3)GlcNAc]-GP + UDP-xylose -> ? (i.e. GnGnF); Arabidopsis thaliana [Bencur 2005]
- [Manalpha1-6(Manalpha1-3)Manalpha1-6(GlcNAcbeta1-2Manalpha1-3)Manbeta1-4GlcNAcbeta1-4GlcNAc]-GP + UDP-xylose -> ? (i.e. Man5Gn); Arabidopsis thaliana [Bencur 2005]
- GlcNAcbeta1-2Manalpha1-6(GlcNAcbeta1-2Manalpha1-3)Manbeta1-O-octyl + UDP-xylose -> ? (i.e. GnGn-octyl); Arabidopsis thaliana [Bencur 2005]
- pyridylaminated-GnGn glycopeptide + UDP-xylose -> ?; Zea mays [Bondili 2006]
- UDP-D-xylose + alpha-D-mannosyl-(1,6)-[N-acetyl-beta-D-glucosaminyl-(1,2)-alpha-D-mannosyl-(1,3)]-beta-D-mannosyl-O-(CH2)7-CH3 -> UDP + ?; Arabidopsis thaliana [Pagny 2003]
- UDP-D-xylose + D-mannosyl-alpha-(1,3)-D-mannose -> UDP + D-xylosyl-beta-(1,2)-D-mannosyl-alpha-(1,3)-D-mannose (membranes or purified enzyme, radiolabelled UDP-xylose, 8.5-12.5 mM alpha-(1,3)-mannobiose (resembles backbone or dimannose moiety of natural substrates), pH 6.5, 4 h, 20°C; product: product: trisaccharide with xylose moiety linked to reducing mannose of alpha-(1,3)-mannobiose as revealed by mass spectrometry, NMR and methylation linkage analyses, radiolabel detection by scintillation counting or thin layer chromatography and autoradiography or product purification by solid phase extraction); Cryptococcus neoformans [Klutts 2007]
- UDP-D-xylose + D-mannosyl-alpha-(1,3)-D-mannose -> UDP + D-xylosyl-beta-(1,2)-D-mannosyl-alpha-(1,3)-D-mannose (membranes, radiolabelled UDP-xylose, alpha-(1,3)-mannobiose (resembles backbone or dimannose moiety of natural substrates); product: product: trisaccharide with xylose moiety linked to reducing mannose of alpha-(1,3)-mannobiose, radiolabel detection by scintillation counting or thin layer chromatography and autoradiography, product purification for NMR and glycosyl linkage analyses); Cryptococcus neoformans [Klutts 2008]
- UDP-D-xylose + GlcNAcbeta1-2Manalpha1-3Manbeta1-O-(CH2)7-CH3 -> UDP + GlcNAcbeta1-2Manalpha1-3(Xylbeta1-2)Manbeta1-O-(CH2)7-CH3; Lymnaea stagnalis [Mulder 1995]
- UDP-D-xylose + GlcNAcbeta1-2Manalpha1-6(Galbeta1-4GlcNAcbeta1-2Manalpha1-3)Manbeta1-4GlcNAc -> UDP + GlcNAcbeta1-2Manalpha1-6(Galbeta1-4GlcNAcbeta1-2Manalpha1-3)(Xylbeta1-2)Manbeta1-4GlcNAc; Lymnaea stagnalis [Mulder 1995]
- UDP-D-xylose + GlcNAcbeta1-2Manalpha1-6(Galbeta1-4GlcNAcbeta1-2Manalpha1-3)Manbeta1-O-(CH2)7-CH3 -> UDP + GlcNAcbeta1-2Manalpha1-6(Galbeta1-4GlcNAcbeta1-2Manalpha1-3)(Xylbeta1-2)Manbeta1-O-(CH2)7-CH3; Lymnaea stagnalis [Mulder 1995]
- UDP-D-xylose + GlcNAcbeta1-2Manalpha1-6(GlcNAcbeta1-2Manalpha1-3)Manbeta1-4GlcNAcbeta1-4(Fucalpha1-6)GlcNAc1-O-(N-benzyloxycarbonyl)-Tyr -> UDP + GlcNAcbeta1-2Manalpha1-6(GlcNAcbeta1-2Manalpha1-3)(Xylbeta1-2)Manbeta1-4GlcNAcbeta1-4(Fucalpha1-6)GlcNAc1-O-(N-benzyloxycarbonyl)-Tyr; Glycine max [Zeng 1997]
- UDP-D-xylose + GlcNAcbeta1-2Manalpha1-6(GlcNAcbeta1-2Manalpha1-3)Manbeta1-4GlcNAcbeta1-4GlcNAc -> UDP + GlcNAcbeta1-2Manalpha1-6(GlcNAcbeta1-2Manalpha1-3)(Xylbeta1-2)Manbeta1-4GlcNAcbeta1-4GlcNAc; Lymnaea stagnalis [Mulder 1995]
- UDP-D-xylose + GlcNAcbeta1-2Manalpha1-6(GlcNAcbeta1-2Manalpha1-3)Manbeta1-4GlcNAcbeta1-4GlcNAc-Asn -> UDP + GlcNAcbeta1-2Manalpha1-6(GlcNAcbeta1-2Manalpha1-3)(Xylbeta1-2)Manbeta1-4GlcNAcbeta1-4GlcNAc-Asn; Lymnaea stagnalis [Mulder 1995]
- UDP-D-xylose + GlcNAcbeta1-2Manalpha1-6(GlcNAcbeta1-2Manalpha1-3)Manbeta1-4GlcNAcbeta1-4GlcNAc1-O-(N-benzyloxycarbonyl)-Tyr -> UDP + GlcNAcbeta1-2Manalpha1-6(GlcNAcbeta1-2Manalpha1-3)(Xylbeta1-2)Manbeta1-4GlcNAcbeta1-4GlcNAc1-O-(N-benzyloxycarbonyl)-Tyr; Glycine max [Zeng 1997]
- UDP-D-xylose + GlcNAcbeta1-2Manalpha1-6(GlcNAcbeta1-2Manalpha1-3)Manbeta1-4GlcNAcbeta1-4GlcNAc1-O-(pyrid-2-yl)amine -> UDP + GlcNAcbeta1-2Manalpha1-6(GlcNAcbeta1-2Manalpha1-3)(Xylbeta1-2)Manbeta1-4GlcNAcbeta1-4GlcNAc1-O-(pyrid-2-yl)amine; Acer pseudoplatanus, Arabidopsis thaliana [Tezuka 1992, Strasser 2000]
- UDP-D-xylose + GlcNAcbeta1-2Manalpha1-6(GlcNAcbeta1-2Manalpha1-3)Manbeta1-O-(CH2)7-CH3 -> UDP + GlcNAcbeta1-2Manalpha1-6(GlcNAcbeta1-2Manalpha1-3)(Xylbeta1-2)Manbeta1-O-(CH2)7-CH3; Lymnaea stagnalis [Mulder 1995]
- UDP-D-xylose + Manalpha1-6(GlcNAcbeta1-2Manalpha1-3)Manbeta1-4GlcNAcbeta1-4GlcNAc1-O-(N-benzyloxycarbonyl)-Tyr -> UDP + Manalpha1-6(GlcNAcbeta1-2Manalpha1-3)(Xylbeta1-2)Manbeta1-4GlcNAcbeta1-4GlcNAc1-O-(N-benzyloxycarbonyl)-Tyr; Glycine max [Zeng 1997]
- UDP-D-xylose + Manalpha1-6(GlcNAcbeta1-2Manalpha1-3)Manbeta1-O-(CH2)7-CH3 -> UDP + Manalpha1-6(GlcNAcbeta1-2Manalpha1-3)(Xylbeta1-2)Manbeta1-O-(CH2)7-CH3; Lymnaea stagnalis [Mulder 1995]
- UDP-xylose + dansylated Galbeta-(1,4)-GlcNAcbeta-(1,2)-Manalpha-(1,6)-(Galbeta-(1,4)-GlcNAcbeta-(1,2)-Manalpha-(1,3))-Manbeta-(1,4)-GlcNAcbeta-(1,4)-GlcNAc -> UDP + ? (i.e. dansylated GnGn-peptide); Arabidopsis thaliana, Oryza sativa [Bencurova 2003, Leonard 2004]
- Xylbeta1-2[Manalpha1-6(GlcNAcbeta1-2Manalpha1-3)]Manbeta1-O-octyl + UDP-xylose -> ? (i.e. MGnX-octyl); Arabidopsis thaliana [Bencur 2005]
- Xylbeta1-2[Manalpha1-6(Manalpha1-3)]Manbeta1-O-octyl + UDP-xylose -> ? (i.e. MMX-octyl); Arabidopsis thaliana [Bencur 2005]

Metals and ions:
- activity not dependent on divalent cations; Cryptococcus neoformans [Klutts 2007]
- is active in the presence of 10 mM EDTA and does not require the addition of any metal ions for activity; Zea mays [Bondili 2006]
- no requirements for metal ions; Arabidopsis thaliana [Bencur 2005]
- Ca2+ (activates, enzyme requires divalent cations for full activity); Oryza sativa [Leonard 2004]
- Fe2+ (activates, enzyme requires divalent cations for full activity); Oryza sativa [Leonard 2004]
- Mg2+ (1 mM used in assay conditions); Oryza sativa Japonica Group [Zhong 2018]
- Mg2+ (activates, enzyme requires divalent cations for full activity); Oryza sativa [Leonard 2004]
- Mn2+; Arabidopsis thaliana [Bencurova 2003]
- Mn2+ (6.25-12.5 mM, stimulation); Lymnaea stagnalis [Mulder 1995]
- Mn2+ (activates, enzyme requires divalent cations for full activity); Oryza sativa [Leonard 2004]
- Mn2+ (highly required for activity); Arabidopsis thaliana [Pagny 2003]

Inhibitors (-):
- 10 mM EDTA does not reduce endogenous activity; Cryptococcus neoformans [Klutts 2007]
- substrate inhibition; Lymnaea stagnalis [Mulder 1995]
- Co2+; Oryza sativa [Leonard 2004]
- Co2+ (59% inhibition at 10 mM); Arabidopsis thaliana [Bencur 2005]
- Cu2+; Oryza sativa [Leonard 2004]
- EDTA; Oryza sativa [Leonard 2004]
- EDTA (20% inhibition at 10 mM); Arabidopsis thaliana [Bencur 2005]
- EDTA (strong inhibition); Arabidopsis thaliana [Pagny 2003]
- Mn2+ (above 10 mM); Zea mays [Bondili 2006]
- Ni2+ (99% inhibition at 10 mM); Arabidopsis thaliana [Bencur 2005]
- UDP (competitive); Arabidopsis thaliana [Bencur 2005]
- UDP-glucose; Arabidopsis thaliana [Bencur 2005]
- Zn2+; Oryza sativa [Leonard 2004]
- Zn2+ (95% inhibition at 10 mM); Arabidopsis thaliana [Bencur 2005]

Ki:
- 0.042 mM for UDP (pH 7.0, 37°C, recombinant mutant DELTA39 XylT); Arabidopsis thaliana [Bencur 2005]
- 4.9 mM for UDP-glucose (pH 7.0, 37°C, recombinant mutant DELTA39 XylT); Arabidopsis thaliana [Bencur 2005]

KM:
- 0.055 mM for dansylated Galbeta-(1,4)-GlcNAcbeta-(1,2)-Manalpha-(1,6)-(Galbeta-(1,4)-GlcNAcbeta-(1,2)-Manalpha-(1,3))-Manbeta-(1,4)-GlcNAcbeta-(1,4)-GlcNAc (recombinant soluble enzyme, pH 6.0, 16°C); Oryza sativa [Leonard 2004]
- 0.13 mM for UDP-xylose (pH 7.0, 37°C, recombinant mutant DELTA39 XylT); Arabidopsis thaliana [Bencur 2005]

Specific activity:
- activity of truncated enzyme mutants; Arabidopsis thaliana [Pagny 2003]
- transfer of 300 cpm/min/mg by endogenous activity in crude membranes; Cryptococcus neoformans [Klutts 2007]
- transfer of 890000 cpm/min/mg by endogenous, purified activity after alpha-(1,3)-mannobiose affinity chromatography; Cryptococcus neoformans [Klutts 2007]
- 0.000007 µmol/min/mg; Glycine max [Zeng 1997]
- 0.33 µmol/min/mg (purified recombinant enzyme); Arabidopsis thaliana [Bencurova 2003]

Function:
- malfunction (expression of the tomato beta1,2-xylosyltransferase is down-regulated by RNA interference in transgenic tomato plants. On the basis of IgE immunoblotting assays XylT-RNAi tomato fruits reveal a patient-specific reduction in IgE reactivity. Patients with tomato allergy have reduced mean wheal diameters in skin prick tests, demonstrating a reduced allergenic potential of XylT-RNAi tomato fruits in vivo); Solanum lycopersicum [Paulus 2011]
- malfunction (loss of XT1 does not affect in vitro growth of mutant cells or general morphology of their capsules. The two main capsule polysaccharides, glucuronoxylomannan and galactoxylomannan, both are missing beta1,2-xylose residues. Deletion of XT1 leads to attenuation of cryptococcal growth in a mouse model of infection); Cryptococcus neoformans [Klutts 2008]
- metabolism (the enzyme catalyzes the initial step of glycosaminoglycan biosynthesis); Homo sapiens [Faust 2013]
- physiological function (Xt1p has a defined role in capsule biosynthesis); Cryptococcus neoformans [Klutts 2008]

Expression:
- down-regulated (NaCl treatment reduces enzyme expression in roots. Enzyme expression is down-regulated by application of kinetin (shoots) and iodoacetic acid (roots)); Oryza sativa [Takano 2015]
- down-regulated (isoform XYLT1 expression is inhibited by transforming growth factor-beta receptor I inhibitor SB431542); Homo sapiens [Faust 2013]
- up-regulated (mannitol treatment up-regulates enzyme expression in shoots and roots, whereas treatment at 42°C up-regulates the expression in shoots only. Enzyme expression is up-regulated by application of absisic acid or jasmonic acid (shoots), and 1-aminocyclopropane-1-carboxylic acid, 6-benzylaminopurine, or epi-brassiolide (roots)); Oryza sativa [Takano 2015]
- up-regulated (treatment of normal human dermal fibroblasts with transforming growth factor-beta1 is followed by increased relative isoform XYLT1 mRNA expression. Moreover, enzyme activity increases time-dependently in response to progressive myofibroblast transformation); Homo sapiens [Faust 2013]

Localisation:
- cytoplasmic membrane (enzyme possesses a transmembrane domain); Arabidopsis thaliana [Dirnberger 2002]
- Golgi apparatus; Acer pseudoplatanus, Oryza sativa, Arabidopsis thaliana, Oryza sativa Japonica Group [Tezuka 1992, Leonard 2004, Bencur 2005, Schoberer 2013, Takano 2015, Zhong 2018]
- Golgi apparatus (medial cisternae); Arabidopsis thaliana [Pagny 2003]
- Golgi apparatus (the CTS region, formed by the N-terminal 90 amino acids, is responsible for correct targeting of the enzyme to the cytosplamic membrane); Arabidopsis thaliana [Dirnberger 2002]
- membrane; Lemna minor [Cox 2006]
- membrane (enzyme possesses a transmembrane domain); Arabidopsis thaliana [Pagny 2003]
- microsome; Glycine max, Lemna minor [Zeng 1997, Cox 2006]

Source tissue:
- central nervous system; Lymnaea stagnalis [Mulder 1995]
- dermal fibroblast; Homo sapiens [Faust 2013]
- inflorescence; Oryza sativa Japonica Group [Zhong 2018]
- leaf; Oryza sativa, Zea mays, Nicotiana benthamiana, Oryza sativa Japonica Group [Leonard 2004, Bondili 2006, Matsuo 2014, Zhong 2018]
- meristem; Oryza sativa [Takano 2015]
- root; Oryza sativa, Oryza sativa Japonica Group [Takano 2015, Zhong 2018]
- seed (highest expression); Oryza sativa Japonica Group [Zhong 2018]
- seedling; Oryza sativa Japonica Group [Zhong 2018]
- shoot; Oryza sativa [Takano 2015]
- stem; Oryza sativa Japonica Group [Zhong 2018]

Post-translational modification:
- glycoprotein (3 potential N-glycosylation sites, Asn51, Asn301, and Asn478, 2 of which are glycosylated, i.e. Asn51 and Asn301, occupancy of at least one site is necessary for enzyme activity and stability, glycosylation sites of diverse mutants, overview); Arabidopsis thaliana [Pagny 2003]
- glycoprotein (three potential N-glycosylation sites of the wild-type enzyme as well as of the recombinant enzyme are occupied by N-linked oligosaccharides, N-glycosylation is not essential for proper folding of XylT); Arabidopsis thaliana [Bencur 2005]
- proteolytic modification (proteolytic processing of recombinant XylT occurs between amino acids Arg178 and Arg179, a cleavage sequence compatible with the enzymatic properties of the baculoviral cysteine proteinase); Arabidopsis thaliana [Bencur 2005]
- side-chain modification (N-linked glycosylation site); Cryptococcus neoformans [Klutts 2007]

Variants:
- co-expression of human monoclonal antibodies with specific RNAi to block beta-1,2-xylosyltransferase and alpha-1,3-fucosyltransferase prevents unwanted plant specific N-glycosylation of the recombinant antibody proteins, method optimization, overview; Lemna minor [Cox 2006]
- construction of several N-terminal deletion mutants, the first 54 residues can be deleted without affecting the catalytic activity of the enzyme, removal of an additional five amino acids lead to the formation of an inactive protein; Arabidopsis thaliana [Bencur 2005]
- construction of transgenic Nicotiana benthamiana plants expressing the CTSregion, T and C region, and a membrane-shed enzyme version, the latter is secreted to the apoplast, the T or C region constructs are located in the cytoplasm, the CTS construct is located in the cytoplasmic membrane, overview; Arabidopsis thaliana [Dirnberger 2002]
- serial deletions at both the N- and the C-terminal ends, integrity of a large domain located between amino acid 31 and the C-terminal lumenal region is required for activity, construction of transgenic tobacco expressing the enzyme via Agrobacterium tumefaciens infection system; Arabidopsis thaliana [Pagny 2003]
- targeted downregulation of the enzyme and the alpha1,3-fucosyltransferase allow production of heterologous proteins in a maize expression system; Zea mays [Bondili 2006]
- D550A (mutation of first DXD motif to AXD, complete loss of activity, expression in Saccharomyces cerevisiae); Cryptococcus neoformans [Klutts 2007]
- D659A (mutation of second DXD motif to AXD, dramatic reduction in activity, expression in Saccharomyces cerevisiae); Cryptococcus neoformans [Klutts 2007]
- N141Q (mutation of the N-glycosylation site, molecular weight shift to 79 kDa corresponding to the molecular weight of the unmodified enzyme, no change in activity, expression in Saccharomyces cerevisiae); Cryptococcus neoformans [Klutts 2007]
- S53A (site-directed mutagenesis, possesses the N-glycosylation sites Asn301 and Asn478); Arabidopsis thaliana [Pagny 2003]
- S53A/T303A (site-directed mutagenesis); Arabidopsis thaliana [Pagny 2003]
- T303A (site-directed mutagenesis, possesses the N-glycosylation sites Asn51 and Asn478); Arabidopsis thaliana [Pagny 2003]
- T480A (site-directed mutagenesis, possesses the N-glycosylation sites Asn51 and Asn301); Arabidopsis thaliana [Pagny 2003]

Enzyme: EC 2.4.2.38: glycoprotein 2-beta-D-xylosyltransferase.
Class: Transferases > Glycosyltransferases > Pentosyltransferases
Synonyms: beta 1,2-xylosyltransferase, beta-1,2-xylosyltransferase, beta-1,4-mannosylglycoprotein beta-1,2-xylosyltransferase, beta1,2-xylosyltransferase, CAP3, Cryptococcal xylosyltransferase, cryptococcus xylosyltransferase 1, CXT1, Cxt1p, CXT1p homolog, RCN11, XT-I, XT1, Xt1p, Xyl-beta-1,2-transferase, xylosyltransferase I, xylosyltransferase-I, XylT, XYLT1
KEGG pathways: Various types of N-glycan biosynthesis
MetaCyc pathways: complex N-linked glycan biosynthesis (plants)
Protein:
- Lymnaea stagnalis, Acer pseudoplatanus, Glycine max, Arabidopsis thaliana, no activity in Spodoptera frugiperda, Aspergillus clavatus, Aspergillus fischeri, Aspergillus fumigatus, Aspergillus nidulans, Aspergillus terreus, Chaetomium globosum, Coccidioides immitis, Fusarium graminearum, Neurospora crassa, Pyricularia grisea, Ustilago maydis, Nicotiana benthamiana, Medicago sativa, Solanum lycopersicum, Homo sapiens [Mulder 1995, Tezuka 1992, Zeng 1997, Bencurova 2003, Pagny 2003, Dirnberger 2002, Bencur 2005, Klutts 2007, Strasser 2008, Sourrouille 2008, Paulus 2011, Matsuo 2014, Faust 2013, Jansing 2019]
- cultivar Shiokari; Oryza sativa [Takano 2015]
- CXT1 (Q5K8R6) (serotype A (H99); serotype D; CXT1 (Q5K8R6): serotype D, strain JEC21 (serotype D MATalpha) and strain ags1delta (serotype D MATalpha ags1delta)); Cryptococcus neoformans [Klutts 2007]
- CXT1 (Q5K8R6) (serotype D, wild-type strain JEC21 (serotype D MATalpha) and mutant strain JEC21/cxt1delta (serotype D, isogenic MAT alpha, encapsulated and nourseothricin-resistant, lacking CXT1p)); Cryptococcus neoformans [Castle 2008]
- CXT1 (Q5K8R6) (wild-type strain JEC20 (serotype D MAT a), wild-type strain JEC21 (serotype D MAT alpha), mutant strain CAP67 (serotype D MAT alpha cap59), mutant strain JEC21/cxt1delta (serotype D, isogenic MAT alpha, encapsulated and nourseothricin-resistant, lacking CXT1p), mutant strain CAP67/cxt1delta (serotype D, isogenic MAT alpha, acapsulated and nourseothricin-resistant, lacking CXT1p); CXT1 (Q5K8R6): strains JEC20, JEC21 and CAP67); Cryptococcus neoformans [Klutts 2008]
- RCN11 (Q6ZFH6); Oryza sativa [Leonard 2004]
- xt1 (Q2UVB3) (gene xt1; cv. Monalisa); Zea mays [Bondili 2006]
- XYLT (Q9LDH0); Arabidopsis thaliana [Strasser 2000, Pagny 2003, Kajiura 2012, Schoberer 2013]
- Xylt1 (Q0PMC9) (isozyme Xylt1); Lemna minor [Cox 2006]
- XYXT1 (Q5Z8T8); Oryza sativa Japonica Group [Zhong 2018]

References:
[Mulder 1995] Mulder, H.; Dideberg, F.; Schachter, H.; Spronk, B.A.; De Jong-Brink, M.; Kamerling, J.P.; Vliegenthart, J.F.G. In the biosynthesis of N-glycans in connective tissue of the snail Lymnaea stagnalis of incorporation GlcNAc by beta 2GlcNAc-transferase I is an essential prerequisite for the action of beta 2GlcNAc-transferase II and beta 2Xyl-transferase (1995), Eur. J. Biochem., 232, 272-283.
[Tezuka 1992] Tezuka, K.; Hayashi, M.; Ishihara, H.; Akazawa, T.; Takahashi, N. Studies on synthetic pathway of xylose-containing N-linked oligosaccharides deduced from substrate specificities of the processing enzymes in sycamore cells (Acer pseudoplatanus L.) (1992), Eur. J. Biochem., 203, 401-413.
[Strasser 2000] Strasser, R.; Mucha, J.; Mach, L.; Altmann, F.; Wilson, I.B.H.; Glossl, J.; Steinkellner, H. Molecular cloning and functional expression of beta 1,2-xylosyltransferase cDNA from Arabidopsis thaliana (2000), FEBS Lett., 472, 105-108.
[Zeng 1997] Zeng, Y.; Bannon, G.; Thomas, V.H.; Rice, K.; Drake, R.; Elbein, A. Purification and specificity of beta 1,2-xylosyltransferase, an enzyme that contributes to the allergenicity of some plant proteins (1997), J. Biol. Chem., 272, 31340-31347.
[Bencurova 2003] Bencurova, M.; Rendic, D.; Fabini, G.; Kopecky, E.M.; Altmann, F.; Wilson, I.B.H. Expression of eukaryotic glycosyltransferases in the yeast Pichia pastoris (2003), Biochimie, 85, 413-422.
[Pagny 2003] Pagny, S.; Bouissonnie, F.; Sarkar, M.; Follet-Gueye, M.L.; Driouich, A.; Schachter, H.; Faye, L.; Gomord, V. Structural requirements for Arabidopsis beta1,2-xylosyltransferase activity and targeting to the Golgi (2003), Plant J., 33, 189-203.
[Dirnberger 2002] Dirnberger, D.; Bencur, P.; Mach, L.; Steinkellner, H. The Golgi localization of Arabidopsis thaliana beta1,2-xylosyltransferase in plant cells is dependent on its cytoplasmic and transmembrane sequences (2002), Plant Mol. Biol., 50, 273-281.
[Leonard 2004] Leonard, R.; Kolarich, D.; Paschinger, K.; Altmann, F.; Wilson, I.B.H. A genetic and structural analysis of the N-glycosylation capabilities of rice and other monocotyledons (2004), Plant Mol. Biol., 55, 631-644.
[Bencur 2005] Bencur, P.; Steinkellner, H.; Svoboda, B.; Mucha, J.; Strasser, R.; Kolarich, D.; Hann, S.; Koellensperger, G.; Gloessl, J.; Altmann, F.; Mach, L. Arabidopsis thaliana beta1,2-xylosyltransferase: an unusual glycosyltransferase with the potential to act at multiple stages of the plant N-glycosylation pathway (2005), Biochem. J., 388, 515-525.
[Cox 2006] Cox, K.M.; Sterling, J.D.; Regan, J.T.; Gasdaska, J.R.; Frantz, K.K.; Peele, C.G.; Black, A.; Passmore, D.; Moldovan-Loomis, C.; Srinivasan, M.; Cuison, S.; Cardarelli, P.M.; Dickey, L.F. Glycan optimization of a human monoclonal antibody in the aquatic plant Lemna minor (2006), Nat. Biotechnol., 24, 1591-1597.
[Bondili 2006] Bondili, J.S.; Castilho, A.; Mach, L.; Gloessl, J.; Steinkellner, H.; Altmann, F.; Strasser, R. Molecular cloning and heterologous expression of beta1,2-xylosyltransferase and core alpha1,3-fucosyltransferase from maize (2006), Phytochemistry, 67, 2215-2224.
[Castle 2008] Castle, S.A.; Owuor, E.A.; Thompson, S.H.; Garnsey, M.R.; Klutts, J.S.; Doering, T.L.; Levery, S.B. beta1,2-Xylosyltransferase Cxt1p is solely responsible for xylose incorporation into Cryptococcus neoformans glycosphingolipids (2008), Eukaryot. Cell, 7, 1611-1615.
[Klutts 2007] Klutts, J.S.; Levery, S.B.; Doering, T.L. A beta-1,2-xylosyltransferase from Cryptococcus neoformans defines a new family of glycosyltransferases (2007), J. Biol. Chem., 282, 17890-17899.
[Klutts 2008] Klutts, J.S.; Doering, T.L. Cryptococcal xylosyltransferase 1 (Cxt1p) from Cryptococcus neoformans plays a direct role in the synthesis of capsule polysaccharides (2008), J. Biol. Chem., 283, 14327-14334.
[Strasser 2008] Strasser, R.; Stadlmann, J.; Schaehs, M.; Stiegler, G.; Quendler, H.; Mach, L.; Gloessl, J.; Weterings, K.; Pabst, M.; Steinkellner, H. Generation of glyco-engineered Nicotiana benthamiana for the production of monoclonal antibodies with a homogeneous human-like N-glycan structure (2008), Plant Biotechnol. J., 6, 392-402.
[Sourrouille 2008] Sourrouille, C.; Marquet-Blouin, E.; DAoust, M.A.; Kiefer-Meyer, M.C.; Seveno, M.; Pagny-Salehabadi, S.; Bardor, M.; Durambur, G.; Lerouge, P.; Vezina, L.; Gomord, V. Down-regulated expression of plant-specific glycoepitopes in alfalfa (2008), Plant Biotechnol. J., 6, 702-721.
[Paulus 2011] Paulus, K.E.; Mahler, V.; Pabst, M.; Kogel, K.H.; Altmann, F.; Sonnewald, U. Silencing beta1,2-xylosyltransferase in transgenic tomato fruits reveals xylose as constitutive component of IgE-binding epitopes (2011), Front. Plant Sci., 2, 42.
[Kajiura 2012] Kajiura, H.; Okamoto, T.; Misaki, R.; Matsuura, Y.; Fujiyama, K. Arabidopsis beta1,2-xylosyltransferase: substrate specificity and participation in the plant-specific N-glycosylation pathway (2012), J. Biosci. Bioeng., 113, 48-54.
[Matsuo 2014] Matsuo, K.; Kagaya, U.; Itchoda, N.; Tabayashi, N.; Matsumura, T. Deletion of plant-specific sugar residues in plant N-glycans by repression of GDP-D-mannose 4,6-dehydratase and beta-1,2-xylosyltransferase genes (2014), J. Biosci. Bioeng., 118, 448-454.
[Faust 2013] Faust, I.; Roch, C.; Kuhn, J.; Prante, C.; Knabbe, C.; Hendig, D. Human xylosyltransferase-I - a new marker for myofibroblast differentiation in skin fibrosis (2013), Biochem. Biophys. Res. Commun., 436, 449-454.
[Schoberer 2013] Schoberer, J.; Liebminger, E.; Botchway, S.W.; Strasser, R.; Hawes, C. Time-resolved fluorescence imaging reveals differential interactions of N-glycan processing enzymes across the Golgi stack in planta (2013), Plant Physiol., 161, 1737-1754.
[Takano 2015] Takano, S.; Matsuda, S.; Funabiki, A.; Furukawa, J.; Yamauchi, T.; Tokuji, Y.; Nakazono, M.; Shinohara, Y.; Takamure, I.; Kato, K. The rice RCN11 gene encodes beta1,2-xylosyltransferase and is required for plant responses to abiotic stresses and phytohormones (2015), Plant Sci., 236, 75-88.
[Jansing 2019] Jansing, J.; Sack, M.; Augustine, S.M.; Fischer, R.; Bortesi, L. CRISPR/Cas9-mediated knockout of six glycosyltransferase genes in Nicotiana benthamiana for the production of recombinant proteins lacking beta-1,2-xylose and core alpha-1,3-fucose (2019), Plant Biotechnol. J., 17, 350-361 .
[Zhong 2018] Zhong, R.; Cui, D.; Phillips, D.R.; Ye, Z.H. A novel rice xylosyltransferase catalyzes the addition of 2-O-xylosyl side chains onto the xylan backbone (2018), Plant Cell Physiol., 59, 554-565 .